# ubiquilin
KEGG ortholog K04523
Symbol: UBQLN, DSK2

Pathways
  Protein processing in endoplasmic reticulum (map04141)
  Amyotrophic lateral sclerosis (map05014)

Diseases
  Amyotrophic lateral sclerosis (ALS) (H00058)

Functional classification
  KEGG Orthology (KO) > Brite Hierarchies > Protein families: genetic information processing > Membrane trafficking
  KEGG Orthology (KO) > Brite Hierarchies > Protein families: genetic information processing > Proteasome
  Membrane trafficking > Autophagy > Chaperone mediated autophagy (CMA) > Selective cargos
  Proteasome > Eukaryotic proteasome > Proteasome interacting proteins (PIPs) > UBL-UBA shuttle proteins

Genes in model organisms
  Homo sapiens (human): UBQLNL, UBQLN2, UBQLN1, UBQLN3, UBQLN4
  Mus musculus (house mouse): Ubqln3, Ubqln2, Ubqln1, Ubqln4
  Drosophila melanogaster (fruit fly): Ubqn, CG31528
  Caenorhabditis elegans (nematode): ubql-1
  Saccharomyces cerevisiae (budding yeast): DSK2
  Arabidopsis thaliana (thale cress): AT2G17190, DSK2
  Rattus norvegicus (rat): Ubqln1, Ubqln3, Ubqln4, Ubqln2
  Danio rerio (zebrafish): ubqln4
  Schizosaccharomyces pombe (fission yeast): dsk2
  Oryza sativa japonica (Japanese rice): 4331510, 4349264

References
  Kang Y et al. Ubiquitin receptor proteins hHR23a and hPLIC2 interact. J Mol Biol 365:1093-101 (2007) doi:10.1016/j.jmb.2006.10.056
  Mah AL et al. Identification of ubiquilin, a novel presenilin interactor that increasespresenilin protein accumulation. J Cell Biol 151:847-62 (2000) doi:10.1083/jcb.151.4.847
